# potassium inwardly-rectifying channel subfamily J member 12/18
KEGG ortholog K05005
Symbol: KCNJ12_18, KIR2.2, KIR2.6

Pathways:
* Cholinergic synapse (map04725)
* Oxytocin signaling pathway (map04921)

Diseases:
* Thyrotoxic hypokalemic periodic paralysis (H00747)

Functional classification:
* KEGG Orthology (KO) > Brite Hierarchies > Protein families: signaling and cellular processes > Ion channels
* Ion channels > Voltage-gated cation channels > Potassium channel, inwardly-rectifying (Kir)

Genes in model organisms:
* Homo sapiens (human): KCNJ18, KCNJ17, KCNJ12
* Mus musculus (house mouse): Kcnj12
* Rattus norvegicus (rat): Kcnj12
* Danio rerio (zebrafish): kcnj12a, kcnj12b

Cross-references:
* GO: 0005242
* TC: 1.A.2.1.9

References:
* Namba N et al. Kir2.2v: a possible negative regulator of the inwardly rectifying K+ channel Kir2.2. FEBS Lett 386:211-4 (1996) PMID:8647284
* Dassau L et al. Kir2.6 regulates the surface expression of Kir2.x inward rectifier potassium channels. J Biol Chem 286:9526-41 (2011) doi:10.1074/jbc.M110.170597
